Relations of Homo sapiens ACAA2 in PathBank, through Pathway Commons
These relations were computed from reaction records, so a cited paper may support only one of the underlying steps.

ACAA2 catalyses a step that follows the step catalysed by ACSS1 [PMID 3597357, 4062874, 4326157, 4721607, 7649996, 7775433 and 15 more]; ACSS2; ALAS1 [PMID 2095458, 2263504, 7649996, 7775433, 7923814, 9469587 and 11 more]; ALDH6A1 [PMID 1527093, 3597357, 4062874, 6418146, 7649996, 7775433 and 12 more]; CRAT [PMID 3597357, 3759988, 4062874, 7649996, 7775433, 7923814 and 16 more]; CS [PMID 7649996, 7775433, 7923814, 9469587, 9568246, 9819701 and 10 more]; DLAT [PMID 2198287, 3174635, 4721607, 8241273, 9045657, 16049940 and 1 more]; GCAT [PMID 2263504, 3536927, 4721607, 7649996, 7775433, 7923814 and 14 more]; GLYAT [PMID 657530, 3707752, 7649996, 7775433, 7923814, 9469587 and 14 more]; GPAM [PMID 18371312]; PDHA1 [PMID 3174635, 4721607, 7649996, 7775433, 7923814, 8241273 and 13 more]; PDHB [PMID 3174635, 4721607, 7649996, 7775433, 7923814, 8241273 and 13 more]; SUCLG1 [PMID 7649996, 7775433, 7923814, 9469587, 9568246, 9765291 and 10 more]; SUCLG2 [PMID 7649996, 7775433, 7923814, 9469587, 9568246, 9765291 and 10 more].
ACAA2 catalyses a step that precedes the step catalysed by ACSM2B [PMID 3705620, 4721607, 5862532, 8241273, 10434065, 11470804 and 1 more]; ACSS1 [PMID 4326157, 4721607, 7649996, 7775433, 7923814, 8241273 and 12 more]; ACSS2; ALDH2 [PMID 3597357, 4062874, 10453733, 10502673, 11047755, 12654921 and 2 more]; BCKDHA [PMID 1429740, 2188967, 2914958, 4721607, 7649996, 7775433 and 15 more]; BCKDHB [PMID 1429740, 2188967, 2699399, 2914958, 4721607, 7649996 and 17 more]; CRAT [PMID 3759988, 7649996, 7775433, 7923814, 9469587, 9568246 and 12 more]; CS [PMID 7649996, 7775433, 7923814, 9469587, 9568246, 9819701 and 10 more]; DLAT [PMID 2198287, 3174635, 4721607, 8241273, 9045657, 16049940 and 1 more]; GCAT [PMID 3536927, 4721607, 7649996, 7775433, 7923814, 8241273 and 13 more]; PDHA1 [PMID 3174635, 4721607, 7649996, 7775433, 7923814, 8241273 and 13 more]; PDHB [PMID 3174635, 4721607, 7649996, 7775433, 7923814, 8241273 and 13 more]; SUCLG1 [PMID 7649996, 7775433, 7923814, 9469587, 9568246, 9765291 and 8 more]; SUCLG2 [PMID 7649996, 7775433, 7923814, 9469587, 9568246, 9765291 and 8 more].